# CIT
Type: protein
Organism: Homo sapiens
Identifier: O14578
Protein name: Citron Rho-interacting kinase

Curated causal relations that act on it:
- KIF14 (Kinesin-like protein KIF14) up-regulates the activity of CIT by binding.
  Evidence (PMID 16431929; Homo sapiens): We find that KIF14 targets to the central spindle via its interaction with PRC1 and has an essential function in cytokinesis. In KIF14-depleted cells, citron kinase but not other components of the central spindle and cleavage furrow fail to localize. Furthermore, the localization of KIF14 and citron kinase to the central spindle and midbody is codependent, and they form a complex depending on the activation state of citron kinase.
- SRC (Proto-oncogene tyrosine-protein kinase Src) up-regulates the activity of CIT by phosphorylation.
  Evidence (PMID 27551053; Homo sapiens): CitK is tyrosine phosphorylated by Src in response to EphB2 signaling.
- AURKB (Aurora kinase B) down-regulates the activity of CIT by phosphorylation.
  Evidence (PMID 27009191; Homo sapiens): Finally, Aurora B phosphorylates CIT-K to control its localization and interaction with central spindle partners. Together these findings indicate that CIT-K is an Aurora B substrate and that Aurora B phosphorylation at S699 dampens the association of CIT-K with KIF23 and the chromosomal passenger complex in order to reduce CIT-K accumulation at the spindle midzone in early cytokinesis.